Curated chemical-gene interactions, Comparative Toxicogenomics Database
Organism: Gymnogyps californianus

The compound results in increased expression of mRNA:
- ESR1, ESR2 (PMID 26372180)

Compound: bisphenol A (MeSH C006780)
